Candidate Homo sapiens genes, from OCR of the figure and alias matching: TNF, FAS, FADD, SETD2, HDAC1, HDAC5, HDAC2, BAX, ID1, ID2

Caption: Illustration summarizes the molecular mechanism and signaling pathways underlying the effect of Dis on HCT-116 cells. Dis triggers intrinsic and extrinsic apoptotic pathway. Dis induces P53 phosphorylation, which is upstream of Bax. Bax increases the permeability of mitochondria, hence Cytochrome C leaks into the cytoplasm. Release of Cytochrome C promotes the cleavage of pro-Caspase 9 into an active form. Activation of Caspase 9 leads to the activation of other caspase members such as Caspase 3/7. hdacs/sin3, Hsp27 and Survivin which are known as inhibitors of P53, Cytochrome C and Caspase 9, respectively were down-regulated in the presence of Dis. When Fas and TNF-α were activated by P53, it activates Pro-Caspase 8, which is attached to the death domain (FADD) of Fas and TNF receptors. This attachment triggers the cleavage and activation of Caspase 8, which activates the caspase cascades. In the presence of Dis, NF-ƙB is arrested by iƙb (NF-ƙB inhibitor), hence the translocation of NF-ƙB to nucleus was inhibited. Dis is able to inhibit the p21 inhibitors through the inhibition of bmp. In the presence of Dis, bmp is not able to change the assembly of smad9. Therefore, smad9 is not translocated to the nucleus, hence activation of id1 and id2 were inhibited. Green: up regulated, Red: down regulated, inhibition:–|, induction: →.
Paper: Investigation into the Molecular Mechanisms underlying the Anti-proliferative and Anti-tumorigenesis activities of Diosmetin against HCT-116 Human Colorectal Cancer. Sanaz Koosha, et al. Sci Rep. 2019;9:5148. PMC6435658, F7
Pathway figure: Illustration summarizes the molecular mechanism and signaling pathways underlying the effect of Dis on HCT-116 cells
